Organism: Bacillus licheniformis (strain ATCC 14580 / DSM 13 / JCM 2505 / CCUG 7422 / NBRC 12200 / NCIMB 9375 / NCTC 10341 / NRRL NRS-1264 / Gibson 46)

Sub-pathway: UDP from UMP (UMPK route)
Step 1 of 1: Uridylate kinase, gene pyrH (BLi01872), UniProt Q65JJ7, EC 2.7.4.22
  UMP + ATP = UDP + ADP [RHEA:24400]
  Regulation: Allosterically activated by GTP. Inhibited by UTP.
  Location: Cytoplasm
  Function: Catalyzes the reversible phosphorylation of UMP to UDP.
  Evidence for the pathway: by sequence model

Sub-pathway: CTP from UDP
Step 2 of 2: CTP synthase, gene pyrG (BLi03963), UniProt Q65DT7, EC 6.3.4.2
  UTP + L-glutamine + ATP + H2O = CTP + L-glutamate + ADP + phosphate + 2 H(+) [RHEA:26426]
  L-glutamine + H2O = L-glutamate + NH4(+) [RHEA:15889]
  UTP + NH4(+) + ATP = CTP + ADP + phosphate + 2 H(+) [RHEA:16597]
  Regulation: Allosterically activated by GTP, when glutamine is the substrate; GTP has no effect on the reaction when ammonia is the substrate. The allosteric effector GTP functions by stabilizing the protein conformation that binds the tetrahedral intermediate(s) formed during glutamine hydrolysis. Inhibited by the product CTP, via allosteric rather than competitive inhibition.
  Evidence for the pathway: by sequence model

Pathway: CTP biosynthesis via de novo pathway (pyrimidine metabolism) in Bacillus licheniformis (strain ATCC 14580 / DSM 13 / JCM 2505 / CCUG 7422 / NBRC 12200 / NCIMB 9375 / NCTC 10341 / NRRL NRS-1264 / Gibson 46).
